MNXR172566: reaction in the MetaNetX namespace

Reaction: NADH + citronellal + H(+) = (R)-(+)-citronellol + NAD(+)
Mass and charge balanced.
Compounds:
- NADH (MNXM10; chebi:57945), C21H27N7O14P2, charge -2, SMILES NC(=O)C1=CN([C@@H]2O[C@H](COP(=O)([O-])OP(=O)([O-])OC[C@H]3O[C@@H](N4C=NC5=C4N=CN=C5N)[C@H](O)[C@@H]3O)[C@@H](O)[C@H]2O)C=CC1
- citronellal (MNXM11126; chebi:47856), C10H18O, charge 0, SMILES CC(C)=CCCC(C)CC=O
- H(+) (MNXM1; mnx:PROTON), H, charge 1, SMILES [H+]
- (R)-(+)-citronellol (MNXM1370708; chebi:10360), C10H20O, charge 0, SMILES CC(C)=CCC[C@@H](C)CCO
- NAD(+) (MNXM8; chebi:57540), C21H26N7O14P2, charge -1, SMILES NC(=O)C1=CC=C[N+]([C@@H]2O[C@H](COP(=O)([O-])OP(=O)([O-])OC[C@H]3O[C@@H](N4C=NC5=C4N=CN=C5N)[C@H](O)[C@@H]3O)[C@@H](O)[C@H]2O)=C1
EC numbers: 1.1.1

The same reaction in each source database:
- SABIO-RK 14735: NADH + H+ + Citronellal = NAD+ + Citronellol
